# Angiotensinogen (AGT, UniProt P01019)

Organism: Homo sapiens

## Reactions it takes part in
Angiotensinogen => Angiotensin I; catalysed by Renin
Angiotensinogen => Angiotensin I + des(AngI)AGT; catalysed by Renin

## Function
Angiotensin 1-7 is a ligand for the G-protein coupled receptor MAS1. Has vasodilator and antidiuretic effects. Has an antithrombotic effect that involves MAS1-mediated release of nitric oxide from platelets